Proposed signaling pathway activated by CTS in CCA cells.Notes: The potential mechanism of apoptosis induced by CTS in HCCC-9810 and RBE cells
Cryptotanshinone induces cell cycle arrest and apoptosis through the JAK2/STAT3 and PI3K/Akt/NFκB pathways in cholangiocarcinoma cells. Fayong Ke, et al. Drug Des Devel Ther. 2017;11:1753-1766. PMC5479302, F8

The proposed signaling pathway activated by CTS in CCA cells.Notes: The potential mechanism of apoptosis induced by CTS in HCCC-9810 and RBE cells. Sustained suppression of JAK2/STAT3 and PI3K/Akt/NFκB signaling pathways by CTS results in deregulation of downstream gene (Bcl-2 family, Caspases family) expression and should contribute to apoptosis progression in CCA cells. *According to Yu and Jove and Rane and Reddy, JAKs play an essential role in mediating the activation of both STAT and PI3K/Akt signaling.Abbreviations: CTS, cryptotanshinone; CCA, cholangiocarcinoma; PARP, poly (ADP-ribose) polymerase.

Possible Homo sapiens genes, matched automatically to the figure's text: JAK2, STAT3, BAX
Possible Mus musculus genes, matched automatically to the figure's text: Jak2, Stat3, Bax
